Organism: Homo sapiens
Source: DisGeNet, disease

Members (13):
1. ADA, ADCYAP1, ADIPOQ, ADRB1, AGT, BDKRB2, CAT, IL1B, KNG1, LIPC, NOS2, PTGS2, TAC1

Category: Active Hyperemia